# matrix metalloproteinase 20 (MMP20)
Organism: Homo sapiens

Receptors in cell-cell communication lists:
- xxx: listed by Kirouac 2010